mpzl2b (ZFIN:ZDB-GENE-030131-8774)
GO-CAM causal activity model. Organism: Danio rerio.

Annotated activities:
- mpzl2b has identical protein binding [direct assay: PMID 18296487]
- mpzl2b has protein binding [physical interaction: PMID 18296487]